CDC43 (SGD:S000003123)
GO-CAM causal activity model. Organism: Saccharomyces cerevisiae S288C.

Annotated activities:
- CDC43 has CAAX-protein geranylgeranyltransferase activity [PMID 1400380]
- CDC43 acts in protein geranylgeranylation [PMID 2034682]
- CDC43 has zinc ion binding [PMID 30358795]
Other statements:
- CDC43 (part of CAAX-protein geranylgeranyltransferase complex) [PMID 1400380]